Protoporphyrins
Homo sapiens, Comparative Toxicogenomics Database, MeSH D011524

Interactions in context:
- Protoporphyrins inhibits the reaction [SLCO1B1 protein results in increased import of estradiol-17 beta-glucuronide] (PMID 19560444)
